Organism: Serratia proteamaculans 568
Source: RegPrecise 3
Regulator type: Transcription factor
Size: 1 genes in 1 operons
Method: comparative genomics reconstruction; positions are relative to the first gene's start codon

Regulated operons:
- PF00892. Site: AAAGTGGCCT-(15)-AAAGTGGCTC at -103 (score 9.3). Genes: PF00892 (Spro_3346): Permease of the drug/metabolite transporter (DMT) superfamily.

Regulon: Spro_3347 regulon
Biological process: Metabolite transport
Regulator family: GntR/MocR
Regulator locus tag: Spro_3347
Regulog: Spro_3347 - Enterobacteriales
